Curated chemical-gene interactions, Comparative Toxicogenomics Database
Organism: Drosophila melanogaster

The compound results in decreased activity of protein:
- bib (PMID 14990474)

Interactions in context:
- the compound inhibits the reaction [Potassium affects the activity of ORK1 protein] (PMID 11159398)

Compound: Barium (MeSH D001464)
